phosphatidylethanolamine (Homo sapiens): relations recorded in Recon X
These relations were computed from reaction records, so a cited paper may support only one of the underlying steps.

phosphatidylethanolamine is produced from 1,2-diacyl-sn-glycerol [PMID 10191259, 12221122]; CDP-ethanolamine(1-) [PMID 10191259, 12221122]; diglyceride; ethanolaminium(1+); phosphatidyl-L-serine [PMID 9370338, 15052331].
phosphatidylethanolamine is used to produce 1,2-diacyl-sn-glycero-3-phosphocholine(1+) [PMID 9989271]; 1,2-diacyl-sn-glycerol [PMID 10191259, 12221122]; CDP-ethanolamine(1-) [PMID 10191259, 12221122]; S-adenosyl-L-homocysteine [PMID 9989271]; diglyceride [PMID 8463218, 10574991, 10781593, 15208306, 15632136]; ethanolaminium(1+); phosphatidyl-L-serine.
phosphatidylethanolamine reacts with L-serine; S-adenosyl-L-methionine [PMID 9989271]; cytidine 5'-monophosphate(2-) [PMID 10191259, 12221122].